Organism: Escherichia coli O7:K1 (strain IAI39 / ExPEC)

Sub-pathway: oxaloacetate from (S)-malate (quinone route)
Step 1 of 1: Probable malate:quinone oxidoreductase, gene mqo (ECIAI39_2347), UniProt B7NN21, EC 1.1.5.4
  (S)-malate + a quinone = a quinol + oxaloacetate [RHEA:46012]
  Cofactors: FAD
  Evidence for the pathway: by sequence model

Sub-pathway: succinate from succinyl-CoA (ligase route)
Step 1 of 1: Succinate--CoA ligase [ADP-forming] subunit beta, gene sucC (ECIAI39_0685), UniProt B7NMS9, EC 6.2.1.5
  succinyl-CoA + ADP + phosphate => succinate + ATP + CoA [RHEA:17661]
  succinyl-CoA + GDP + phosphate => GTP + succinate + CoA [RHEA:22120]
  Cofactors: Mg(2+)
  Evidence for the pathway: by sequence model

Pathway: tricarboxylic acid cycle (carbohydrate metabolism) in Escherichia coli O7:K1 (strain IAI39 / ExPEC).
